MNXR160836: reaction in the MetaNetX namespace

Reaction: Hexadecanoyl-MAS (MNXM1093134) + malonyl-CoA (MNXM1106093) + 7 (S)-methylmalonyl-CoA (MNXM1107904) + 15 NADPH (MNXM738702) = Hydroxyphthioceranoyl-CoA (MNXM1093200) + Mycocerosic acid synthase (MNXM1093348) + 8 CO2 (MNXM13) + 15 NADP(+) (MNXM5) + 7 CoA (MNXM727276) + 7 H2O (WATER)
Not balanced or not checked.
Compounds:
- Hexadecanoyl-MAS (MNXM1093134; biggM:hdcaMAS)
- malonyl-CoA (MNXM1106093; chebi:57384), C24H33N7O19P3S, charge -5, SMILES CC(C)(COP(=O)([O-])OP(=O)([O-])OC[C@H]1O[C@@H](N2C=NC3=C2N=CN=C3N)[C@H](O)[C@@H]1OP(=O)([O-])[O-])[C@@H](O)C(=O)NCCC(=O)NCCSC(=O)CC(=O)[O-]
- (S)-methylmalonyl-CoA (MNXM1107904; chebi:57327), C25H35N7O19P3S, charge -5, SMILES C[C@@H](C(=O)[O-])C(=O)SCCNC(=O)CCNC(=O)[C@H](O)C(C)(C)COP(=O)([O-])OP(=O)([O-])OC[C@H]1O[C@@H](N2C=NC3=C2N=CN=C3N)[C@H](O)[C@@H]1OP(=O)([O-])[O-]
- NADPH (MNXM738702; chebi:57783), C21H26N7O17P3, charge -4, SMILES NC(=O)C1=CN([C@@H]2O[C@H](COP(=O)([O-])OP(=O)([O-])OC[C@H]3O[C@@H](N4C=NC5=C4N=CN=C5N)[C@H](OP(=O)([O-])[O-])[C@@H]3O)[C@@H](O)[C@H]2O)C=CC1
- Hydroxyphthioceranoyl-CoA (MNXM1093200; biggM:hphthiocnylcoa)
- Mycocerosic acid synthase (MNXM1093348; biggM:mas)
- CO2 (MNXM13; chebi:16526), CO2, charge 0, SMILES O=C=O
- NADP(+) (MNXM5; chebi:58349), C21H25N7O17P3, charge -3, SMILES NC(=O)C1=CC=C[N+]([C@@H]2O[C@H](COP(=O)([O-])OP(=O)([O-])OC[C@H]3O[C@@H](N4C=NC5=C4N=CN=C5N)[C@H](OP(=O)([O-])[O-])[C@@H]3O)[C@@H](O)[C@H]2O)=C1
- CoA (MNXM727276; chebi:57287), C21H32N7O16P3S, charge -4, SMILES CC(C)(COP(=O)([O-])OP(=O)([O-])OC[C@H]1O[C@@H](N2C=NC3=C2N=CN=C3N)[C@H](O)[C@@H]1OP(=O)([O-])[O-])[C@@H](O)C(=O)NCCC(=O)NCCS
- H2O (WATER; mnx:WATER), H2O, charge 0, SMILES [H]O[H]

The same reaction in each source database:
- BiGG PKS2: 8 CO2 CO2 + 7 Coenzyme A + 7 H2O H2O + 15 Nicotinamide adenine dinucleotide phosphate + Hydroxyphthioceranoyl-CoA + Mycocerosic acid synthase = 23 H+ + Malonyl CoA C24H33N7O19P3S + 7 (S)-Methylmalonyl-CoA + 15 Nicotinamide adenine dinucleotide phosphate - reduced + Hexadecanoyl-MAS
